# cyclic nucleotide gated channel alpha 1
KEGG ortholog K04948
Symbol: CNGA1

[Pathways]
  cGMP-PKG signaling pathway (map04022)
  cAMP signaling pathway (map04024)
  Phototransduction (map04744)

[Diseases]
  Retinitis pigmentosa (H00527)

[Functional classification]
  KEGG Orthology (KO) > Brite Hierarchies > Protein families: signaling and cellular processes > Ion channels
  Ion channels > Voltage-gated cation channels > Cyclic nucleotide-gated channel (CNG)

[Genes in model organisms]
  Homo sapiens (human): CNGA1
  Mus musculus (house mouse): Cnga1
  Rattus norvegicus (rat): Cnga1
  Danio rerio (zebrafish): cnga1a, cnga1b

[Cross-references]
  GO: 0005221
  TC: 1.A.1.5.3

[References]
  Dhallan RS et al. Human rod photoreceptor cGMP-gated channel: amino acid sequence, gene structure, and functional expression. J Neurosci 12:3248-56 (1992) PMID:1379636
